TOMM22: pathway-derived functional interactions
Reactome functional interaction network. Organism: Homo sapiens.

- TOMM22 acts on [catalysis, same complex] TOMM40.
- TOMM22 acts on [catalysis] PINK1.
- TOMM22 is functionally linked, without direction, to [same complex] TOMM20, TOMM5, TOMM6, TOMM7, TOMM70.